Nigerans (cpd27669) in ModelSEED biochemistry

formula C18H30O16R2, charge 0; SMILES *O[C@H]1O[C@H](CO)[C@@H](O)[C@H](O[C@H]2O[C@H](CO)[C@@H](O[C@H]3O[C@H](CO)[C@@H](O)[C@H](O*)[C@H]3O)[C@H](O)[C@H]2O)[C@H]1O

Synonyms: mycodextran; nigeran

MetaCyc Nigerans

Consumed in:
- Nigerans <=> Nigerose + 4-alpha-D-nigerosylglucose (rxn17980, EC 3.2.1.61)
- H2O + Nigerans <=> Nigerose + 4-alpha-D-nigerosylglucose (rxn41200, EC 3.2.1.61)